A pathway in Homo sapiens.

Interactions (the order is not curated; it follows the arrows of the diagram):
1. (TLR2, TLR6) -> TOLLIP:TIRAP:MYD88 complex
2. TOLLIP:TIRAP:MYD88 complex -> IRAK4:IRAK1 complex
3. IRAK4:IRAK1 complex -> TRAF6
4. TRAF6 -> MAPK1
5. MAPK1 -> IKBKB:CHUK:IKBKG complex
6. IKBKB:CHUK:IKBKG complex -> RELA:NFKB2:RELB:c-REL:NFKB1 complex
7. TLR4 -> TIRAP:MYD88 complex
8. TIRAP:MYD88 complex -> IRAK4:IRAK1 complex
9. (TLR2, TLR1) -> TOLLIP:TIRAP:MYD88 complex
10. (TLR8, TLR7) -> MYD88
11. MYD88 -> IRAK4:IRAK1 complex
12. TLR9 -> MYD88
13. TLR5 -> MYD88
14. TLR4 -> TICAM2
15. TICAM2 -> TICAM1
16. TICAM1 -> TRAF6
17. TICAM1 -> TRAF3
18. TRAF3 -> TBK1:IKBKE complex
19. TBK1:IKBKE complex -> IRF7
20. TBK1:IKBKE complex -> IRF3
21. TLR3 -> TICAM1

Genes and proteins (31): TICAM2, TLR4, IRAK4, RELA, NFKB2, TBK1, RELB, TLR2, REL, TLR6, IRAK1, TLR8, MYD88, TLR9, IKBKE, TLR5, IRF3, TICAM1, TLR7, TOLLIP, TIRAP, TRAF3, MAPK1, NFKB1, TLR3, IRF7, TRAF6, TLR1, IKBKB, CHUK, IKBKG

This is the pathway: Toll-like receptor signaling related to MyD88
Homo sapiens pathway, WikiPathways WP3858
Classified as: breast cancer pathway; cancer pathway; disease pathway; cancer; Toll-like receptor signaling pathway; immune response pathway

TLR and NFkB are important in inflammation in the body and in the cancerous cells. TLR signaling pathways are usually connected with MyD88 dependent pathways and MyD88 independent pathways. TLR pathways that involve MyD88 dependent pathways such as this one involve IRAK complexes. The finding of TLR or NFkB genes within the body usually correlates with breast cancer within the person.

This pathway is based on the figure 1 of "Genetic variation in TLR or NFkappaB pathways and the risk of breast cancer: a case-control study" (see bibliography).

Proteins on this pathway have targeted assays available via the CPTAC Assay Portal.

Diagram labels: MYD88 dependent; MYD88 independent
References:
- Resler AJ et al. (2013) Genetic variation in TLR or NFkappaB pathways and the risk of breast cancer: a case-control study. BMC Cancer. PMID 23634849